A drug

[Properties]
  Formula: C16H18N2O4S
  Exact mass: 334.0987
  Mol weight: 334.39
  Source: Penicillium chrysogenum

[Efficacy]
  Antibacterial, Cell wall biosynthesis inhibitor

[Targets]
  penicillin binding protein

[Pathways of the targets]
  Peptidoglycan biosynthesis (ko00550)

[Metabolism]
  Transporter: SLC22A8

[Class]
  Antibacterial
  DG01710  beta-Lactam antibiotic
  DG01713  Penicillin skeleton group
  DG01480  Penicillin
  DG01778  beta-Lactamase sensitive penicillin
  Transporter substrate
  DG02860  SLC22A8 substrate

The drug described above: Benzylpenicillin (INN)
KEGG drug D02336
Also called: Penicillin G

[Classification]
  Anatomical Therapeutic Chemical (ATC) classification > J ANTIINFECTIVES FOR SYSTEMIC USE > J01 ANTIBACTERIALS FOR SYSTEMIC USE > J01C BETA-LACTAM ANTIBACTERIALS, PENICILLINS > J01CE Beta-lactamase sensitive penicillins > J01CE01 Benzylpenicillin
  Anatomical Therapeutic Chemical (ATC) classification > S SENSORY ORGANS > S01 OPHTHALMOLOGICALS > S01A ANTIINFECTIVES > S01AA Antibiotics > S01AA14 Benzylpenicillin
  Drug groups > Antibacterial > DG01710  beta-Lactam antibiotic > DG01713  Penicillin skeleton group > DG01480  Penicillin > DG00534  Benzylpenicillin
  Drug groups > Antibacterial > DG01778  beta-Lactamase sensitive penicillin > DG00534  Benzylpenicillin
  Drug groups > Transporter substrate > DG02860  SLC22A8 substrate
  Antimicrobials > Antibacterials > Cell wall biosynthesis inhibitor, beta-lactam > beta-Lactamase sensitive penicillin
  Drug metabolizing enzymes and transporters [br08309.html] > Drug transporters
  Prodrugs [br08324.html]

[Comment]
  Same as: C05551
  ATC code: J01CE01 S01AA14
  Chemical structure group: DG00534
  Product (DG00534): D01053<JP/US> D02157<JP/US> D05408<US>

[Cross-references]
  CAS: 61-33-6
  PubChem: 7849395
  ChEBI: 18208
  PDB-CCD: PNN[PDBj]
  LigandBox: D02336
  J-GLOBAL: J2.342F
